# IL15RA+IL2RB
Organism: Homo sapiens
Identifier: complex of P14784_Q13261

Regulation collected from pathway and interaction resources:
- IL15 (Interleukin-15) acts on IL15RA+IL2RB [DLRP, HPMR; PMID 15265897, 16284400, 7641685, 8026467, 9176231]

Intercellular roles and location: cell surface, extracellular, plasma membrane, plasma membrane transmembrane, receptor, transmembrane